RNF7: innate immunity interactions
Curated in InnateDB. Organism: Homo sapiens.

CASP3 interacts with RNF7 (physical association). anti tag coimmunoprecipitation, kidney cell line, PMID 17217622
FBXW11 interacts with RNF7 (physical association). anti tag coimmunoprecipitation, kidney cell line, PMID 17217622
IKBKG interacts with RNF7 (physical association). affinity chromatography technology, PMID 20098747; protein array, PMID 20098747
RNF7 interacts with BTRC (physical association). anti tag coimmunoprecipitation, kidney cell line, PMID 17217622; affinity chromatography technology, PMID 20638939
RNF7 physically interacts with LRRC41 (physical interaction). anti tag coimmunoprecipitation, kidney cell line, PMID 15601820
RNF7 physically interacts with SOCS3 (physical interaction). anti tag coimmunoprecipitation, kidney cell line, PMID 15601820
RNF7 physically interacts with SPSB1 (physical interaction). anti tag coimmunoprecipitation, kidney cell line, PMID 15601820
SPSB2 physically interacts with RNF7 (physical interaction). anti tag coimmunoprecipitation, kidney cell line, PMID 15601820
WSB1 physically interacts with RNF7 (physical interaction). anti tag coimmunoprecipitation, kidney cell line, PMID 15601820